A KEGG ortholog group

[Diseases]
- Combined oxidative phosphorylation deficiency (H00891)

[Functional classification]
- KEGG Orthology (KO) > Brite Hierarchies > Protein families: genetic information processing > Mitochondrial biogenesis
- Mitochondrial biogenesis > Mitochondrial protein import machinery > Matrix > Other matrix factors

This ortholog is mitochondrial translocator assembly and maintenance protein 41.
KEGG ortholog K17807
Symbol: TAM41, MMP37

[Genes in model organisms]
- Homo sapiens (human): TAMM41
- Mus musculus (house mouse): Tamm41
- Drosophila melanogaster (fruit fly): CG33331
- Caenorhabditis elegans (nematode): Y71F9B.2
- Saccharomyces cerevisiae (budding yeast): TAM41
- Arabidopsis thaliana (thale cress): AT3G47630
- Rattus norvegicus (rat): Tamm41
- Danio rerio (zebrafish): tamm41
- Schizosaccharomyces pombe (fission yeast): tam41
- Oryza sativa japonica (Japanese rice): 9267407, 9271069

[References]
- Gallas MR et al. Characterization of Mmp37p, a Saccharomyces cerevisiae mitochondrial matrix protein with a role in mitochondrial protein import. Mol Biol Cell 17:4051-62 (2006) PMID:16790493
